Reaction: rifamycin B + 2 H(+) + O2 = rifamycin O + H2O2
Mass and charge balanced.
Compounds:
- rifamycin B (MNXM1363968; chebi:58306), C39H47NO14, charge -2, SMILES CO[C@H]1/C=C/O[C@@]2(C)OC3=C(C)C([O-])=C4C(O)=C(C=C(OCC(=O)[O-])C4=C3C2=O)NC(=O)/C(C)=C\C=C\[C@H](C)[C@H](O)[C@@H](C)[C@@H](O)[C@@H](C)[C@H](OC(C)=O)[C@@H]1C
- H(+) (MNXM1; mnx:PROTON), H, charge 1, SMILES [H+]
- O2 (MNXM735438; chebi:15379), O2, charge 0, SMILES O=O
- rifamycin O (MNXM1363977; chebi:16324), C39H47NO14, charge 0, SMILES CO[C@H]1/C=C/O[C@@]2(C)OC3=C(C)C(O)=C4C(=O)C(=CC5(OCC(=O)O5)C4=C3C2=O)NC(=O)/C(C)=C\C=C\[C@H](C)[C@H](O)[C@@H](C)[C@@H](O)[C@@H](C)[C@H](OC(C)=O)[C@@H]1C
- H2O2 (MNXM732620; chebi:16240), H2O2, charge 0, SMILES [H]OO[H]

The same reaction in each source database:
- KEGG: Rifamycin B + Oxygen <=> Rifamycin O + Hydrogen peroxide
- MetaCyc: dioxygen + rifamycin B + H+ => hydrogen peroxide + rifamycin O
- Rhea: rifamycin B + O2 + 2 H(+) = rifamycin O + H2O2

Names: rifamycin-B:oxygen oxidoreductase; rifamycin-B oxidase
EC numbers: 1.10.3.6 (rifamycin-B oxidase)
Source identifiers: KEGG R03736, MetaCyc RIFAMYCIN-B-OXIDASE-RXN, Rhea 11292
MetaNetX MNXR197894
